cAMP-dependent protein kinase type I-beta regulatory subunit (gene PRKAR1B, UniProt P31321, HMDBP08137, locus 7p22)

Organism: Homo sapiens
General function: Involved in cAMP-dependent protein kinase regulator activity
Domains: cNMP_binding (PF00027), RIIa (PF02197)

Associated metabolites
Cyclic AMP

Gene Ontology
Component: protein complex; macromolecular complex; camp-dependent protein kinase complex
Function: protein kinase regulator activity; kinase regulator activity; camp-dependent protein kinase regulator activity; enzyme regulator activity
Process: regulation of protein amino acid phosphorylation; regulation of protein modification process; regulation of cellular protein metabolic process; biological regulation; regulation of biological process; regulation of metabolic process; regulation of cellular metabolic process; regulation of cellular process; signal transduction

References
PMID 14702039, PMID 15489334, PMID 18669648, PMID 19690332, PMID 18691976, PMID 16777052, PMID 1708242, PMID 7925653